CoA Biosynthesis in Homo sapiens
Subsystem of Bordbar2011_TissueSpecific-Adipocyte_MetabolicNetwork (BioModels MODEL1111070000), a genome-scale metabolic model of Homo sapiens. It holds 3 reactions and 8 genes.

1. phosphopantothenate-cysteine ligase, EC 6.3.2.5
   D-4'-Phosphopantothenate + CTP + L-Cysteine => N-((R)-4-Phosphopantothenoyl)-L-cysteine + CDP + H+ + Phosphate  (cytoplasm)
   Genes: NM_001077447.1 or NM_024664.2

2. phosphopantothenoylcysteine decarboxylase, EC 4.1.1.36
   N-((R)-4-Phosphopantothenoyl)-L-cysteine + H+ => CO2 + Pantetheine 4'-phosphate  (cytoplasm)
   Genes: NM_021823.3

3. pantetheine-phosphate adenylyltransferase
   ATP + H+ + Pantetheine 4'-phosphate <=> Dephospho-CoA + Diphosphate  (cytoplasm)
   Genes: NM_001042530.1 or NM_001042532.1 or NM_001042531.1 or NM_025233.4 or NM_001042529.1

Genes: NM_021823.3, NM_001077447.1, NM_024664.2, NM_001042530.1, NM_001042532.1, NM_001042531.1, NM_025233.4, NM_001042529.1